Fibroblast growth factor-binding protein 1 (gene FGFBP1, UniProt Q14512, HMDBP10732, locus 4p15.32); also called 17 kDa HBGF-binding protein, 17 kDa heparin-binding growth factor-binding protein, FGF-BP, FGF-BP1, FGF-binding protein 1, FGFBP-1, HBp17

Organism: Homo sapiens
Location: Cell membrane; Peripheral membrane protein; Secreted; extracellular space
General function: Involved in heparin binding
Specific function: Acts as a carrier protein that release fibroblast- binding factors (FGFs) from the extracellular matrix (EM) storage and thus enhance the mitogenic activity of FGFs. Enhances FGF2 signaling during tissue repair, angiogenesis and in tumor growth
Domains: FGF-BP1 (PF06473)

Associated metabolites:
Heparin

References:
PMID 14702039, PMID 15489334, PMID 11148217, PMID 1885605, PMID 11509569, PMID 16257968, PMID 15806171, PMID 9334727